# ETV5
Organism: Homo sapiens
Identifier: P41161
Protein name: ETS translocation variant 5

Regulation collected from pathway and interaction resources:
- PRKACA (cAMP-dependent protein kinase catalytic subunit alpha) activates ETV5 [PhosphoSite, SIGNOR, iPTMnet, phosphoELM; PMID 11682477]
- UBE2I (SUMO-conjugating enzyme UBC9) inhibits ETV5 [SIGNOR; PMID 15857832]
- Signalling regulators without a cited paper, each activates ETV5: FOXM1, STAT4 [Wang]
- Signalling regulators without a cited paper, each acts on ETV5: PRKX, PRKY [PhosphoSite, phosphoELM]
- AR (Androgen receptor) regulates transcription of ETV5 [HTRIdb; PMID 20610535]
- CIC (Protein capicua homolog) induces transcription of ETV5 [ExTRI, NTNU.Curated; PMID 16717057]
- CTNNB1 (Catenin beta-1) induces transcription of ETV5 [TFactS; PMID 15592430]
- DUX4 (Double homeobox protein 4) induces transcription of ETV5 [ExTRI, NTNU.Curated; PMID 16717057]
- FOXP3 (Forkhead box protein P3) regulates transcription of ETV5 [HTRIdb; PMID 20554955]
- NFIA (Nuclear factor 1 A-type) represses transcription of ETV5 [SIGNOR; PMID 31838646]
- NFIB (Nuclear factor 1 B-type) represses transcription of ETV5 [SIGNOR; PMID 31838646]
- NFIX (Nuclear factor 1 X-type) represses transcription of ETV5 [SIGNOR; PMID 31838646]
- hsa-miR-200c targets the mRNA of ETV5 [miRTarBase; PMID 34753799]
- Small molecules without a cited paper, each acts on ETV5: 11707110 [CancerDrugsDB]
- Phosphorylation at Ser367 by PRKACA [PhosphoSite, SIGNOR, phosphoELM; PMID 11682477]; PRKX [PhosphoSite, phosphoELM]; PRKY [PhosphoSite, phosphoELM]
- Binding partners, no direction known: AR [CancerCellMap, Cui2007, HPRD, NetPath, SPIKE, Wang; PMID 8798622, 11509567]; COP1 [ELM, IntAct; PMID 21572435, 35140242]

Intercellular roles and location: intracellular, ligand, secreted
NetPath pathways: Androgen receptor (AR); Receptor activator of nuclear factor kappa-B ligand (RANKL)